Text mining of the figure suggests these Homo sapiens genes: EGF, EGFR, GRB2

Caption: A possible mechanism for the inhibitory effect of p66Shc on mitogenic signaling. Upon growth factor, e.g., EGF, stimulation, p66Shc competes with p52Shc/p46Shc isoforms for binding to the limited cellular pool of Grb2 and seizes the Grb2/SOS complex, but is unable to recruit SOS. Subsequently, serine 36 (S36) phosphorylation of p66Shc following tyrosine phosphorylation uncouples the association of p66Shc·Grb2 complex from EGFR via forming the nonproductive complex with Grb2, and thus may result in the dominant negative inhibition of p52Shc/p46Shc-mediated Ras-MAPK pathway
Paper: p66Shc—a longevity redox protein in human prostate cancer progression and metastasis. Mythilypriya Rajendran, et al. Cancer Metastasis Rev. ;29(1):207-222. PMC2909029, F2
Pathway figure: A possible mechanism for the inhibitory effect of p66Shc on mitogenic signaling
